Btnl2 (MGI:MGI:1859549)
Organism: Mus musculus
Type: Gene Ontology causal activity model

Annotated activities:
- Btnl2 acts causally upstream of or within negative regulation of T cell receptor signaling pathway [PMID 16751379]
- Btnl2 acts causally upstream of or within positive regulation of interleukin-2 production [PMID 16751379]
- Btnl2 acts causally upstream of or within positive regulation of T cell proliferation [PMID 16751379]
- Btnl2 has signaling receptor binding [PMID 16751379]